MNXR102560: Phosphatidylglycerol phosphate phosphatase (n-C14:0)

Reaction: dilauroyl phosphatidylglycerol (MNXM1771) + phosphate (MNXM9) = Phosphatidylglycerophosphate (didodecanoyl, n-C12:0) (MNXM5266) + H2O (WATER)
Mass and charge balanced.
Compounds:
- dilauroyl phosphatidylglycerol (MNXM1771; chebi:60725), C30H59O10P, charge 0, SMILES CCCCCCCCCCCC(=O)OCC(COP(=O)(O)OCC(O)CO)OC(=O)CCCCCCCCCCC
- phosphate (MNXM9; chebi:43474), HO4P, charge -2, SMILES [H]OP(=O)([O-])[O-]
- Phosphatidylglycerophosphate (didodecanoyl, n-C12:0) (MNXM5266; biggM:pgp120), C30H58O13P2, charge -2, SMILES CCCCCCCCCCCC(=O)OCC(COP(=O)([O-])OCC(O)COP(=O)([O-])O)OC(=O)CCCCCCCCCCC
- H2O (WATER; mnx:WATER), H2O, charge 0, SMILES [H]O[H]
EC numbers: 3.1.3.27 (phosphatidylglycerophosphatase)

The same reaction in each source database:
- BiGG PGPP120 (Phosphatidylglycerol phosphate phosphatase (n-C14:0)): Phosphatidylglycerol (didodecanoyl, n-C12:0) + Phosphate = H2O H2O + Phosphatidylglycerophosphate (didodecanoyl, n-C12:0)
- BiGG PGPP120pp (Phosphatidylglycerol phosphate phosphatase (periplasm, n-C14:0)): Phosphatidylglycerol (didodecanoyl, n-C12:0) + Phosphate = H2O H2O + Phosphatidylglycerophosphate (didodecanoyl, n-C12:0)
- VMH PGPP120: Water + Phosphatidylglycerophosphate (didodecanoyl, n-C12:0) => hydrogenphosphate + Phosphatidylglycerol (didodecanoyl, n-C12:0)
